Reaction: L-lysyl(20)-[histone H4] (MNXM1091114) + 3 S-adenosyl-L-methionine (MNXM1363767) = N(6),N(6),N(6)-trimethyl-L-lysyl(20)-[histone H4] (MNXM1091194) + 3 S-adenosyl-L-homocysteine (MNXM1102167)
Not balanced or not checked.

The same reaction in each source database:
- Rhea: L-lysyl(20)-[histone H4] + 3 S-adenosyl-L-methionine = N(6),N(6),N(6)-trimethyl-L-lysyl(20)-[histone H4] + 3 S-adenosyl-L-homocysteine + 3 H(+)

Names: [histone H4]-lysine(20) N-trimethyltransferase
EC numbers: 2.1.1.372 ([histone H4]-lysine(20) N-trimethyltransferase)
Source identifiers: Rhea 64456
MetaNetX MNXR194279
